Cytochrome c2+ (cpd00110) in ModelSEED biochemistry

formula C42H43FeN8O8R4S2, charge -1, mass 884.0; SMILES *NC(=O)[C@H](CSC(C)c1c(C)c2[n]3c1/C=c1\[nH]c(c(C(C)SC[C@H](NC(*)=O)C(=O)N*)c1C)=CC1=C(C)C(=C/CC(=O)[O-])/C(=C/C4=N/C(=C\2)C(C)=C4CCC(=O)[O-])[NH+]1[Fe]3)NC(*)=O

Synonyms: Ferrocytochrome c; Ferrocytochromec-553; Reduced cytochrome c

KEGG C00126; BiGG focytC, focytc, focytcc553

Formed in:
- 2 Cytochrome c3+ + 2 H2S2O3 <=> 2 Cytochrome c2+ + Tetrathionate (rxn00023, EC 1.8.2.2)
- 2 Cytochrome c3+ + L-Lactate <=> Pyruvate + 2 Cytochrome c2+ (rxn00145, EC 1.1.2.3)
- 2 Cytochrome c3+ + D-Lactate <=> Pyruvate + 2 Cytochrome c2+ (rxn00146, EC 1.1.2.4)
- H2O + Glycine + 2 Cytochrome c3+ <=> NH3 + Glyoxalate + 2 Cytochrome c2+ (rxn00267, EC 1.4.2.1)
- H2O + Sulfite + 2 Cytochrome c3+ <=> Sulfate + H+ + 2 Cytochrome c2+ (rxn00378, EC 1.8.2.1)
- 2 Cytochrome c3+ + L-Galactono-1,4-lactone <=> L-Ascorbate + H+ + 2 Cytochrome c2+ (rxn00443, EC 1.3.2.3)
- H2O + Cytochrome c3+ + NO <=> Nitrite + Cytochrome c2+ (rxn00567, EC 1.7.2.1)
- 2 Cytochrome c3+ + D-Mannitol <=> D-Fructose + 2 Cytochrome c2+ (rxn00626, EC 1.1.2.2)
- Nitrite + Cytochrome c3+ <=> Cytochrome c2+ + Nitrate (rxn00820, EC 1.7.99.4)
- H2O + 2 Cytochrome c3+ + Taurine <=> NH3 + 2 Cytochrome c2+ + Sulfoacetaldehyde (rxn01234, EC 1.4.2.-)
- 2 Cytochrome c3+ + Ribitol <=> 2 Cytochrome c2+ + D-Ribulose (rxn01382, EC 1.1.2.2)
- Formate + Cytochrome c <=> Formaldehyde + Cytochrome c2+ (rxn01796, EC 1.1.99.8)
- AMP + H+ + Cytochrome c3+ + Selenite <=> Cytochrome c2+ + Adenylylselenate (rxn03371, EC 1.8.99.2)
- 2 H2O + NH3 + 6 Cytochrome c3+ <=> H+ + Nitrite + 6 Cytochrome c2+ (rxn03978, EC 1.7.2.2)
- 2 Cytochrome c3+ + Isethionate <=> 2 Cytochrome c2+ + Sulfoacetaldehyde (rxn04790, EC 1.1.2.-)
- 2 Cytochrome c3+ + QH2 <=> 2 Cytochrome c2+ + Q (rxn06106, EC 1.10.2.2)
- Formate + Cytochrome c3+ <=> CO2 + Cytochrome c2+ (rxn06344, EC 1.2.2.3)
- L-Ascorbate + H+ + 2 Cytochrome c3+ <=> 2 Cytochrome c2+ + Dehydroascorbate (rxn07494, EC 1.3.2.3)
- 1.5 H+ [outside] + 2 Cytochrome c3+ [outside] + Ubiquinol-6 [outside] <=> 1.5 H+ [inside] + 2 Cytochrome c2+ [outside] + Ubiquinone-6 [outside] (rxn09526)
- H+ [inside] + 2 Cytochrome c3+ [inside] + mql7 [inside] <=> 3 H+ [outside] + 2 Cytochrome c2+ [inside] + Menaquinone 7 [inside] (rxn10044, EC 1.10.2.2)
- 2 Cytochrome c3+ + QH2 <=> 2 Cytochrome c2+ + Q (rxn10811)
- 4 H+ [inside] + 2 Cytochrome c3+ [inside] + Menaquinol6 [inside] <=> 4 H+ [outside] + 2 Cytochrome c2+ [inside] + Menaquinone6 [inside] (rxn10990)
- 2 Cytochrome c3+ + Ubiquinol-8 <=> 2 Cytochrome c2+ + Ubiquinone-8 (rxn12750, EC 1.10.2.2)
- 2 Cytochrome c3+ + Lactate <=> Pyruvate + 2 Cytochrome c2+ (rxn12893)
- NADPH [inside] + H+ [inside] + 2 Cytochrome c3+ [outside] <=> NADP [inside] + 2 Cytochrome c2+ [outside] (rxn13036)
- 1.5 H+ + 2 Cytochrome c3+ + Ubiquinol-6 <=> 2 Cytochrome c2+ + Ubiquinone-9 (rxn13077)
- 2 H+ [inside] + 2 Cytochrome c3+ [outside] + D-Lactate [inside] <=> Pyruvate [inside] + 2 H+ [outside] + 2 Cytochrome c2+ [outside] (rxn13246)
- 2 H+ [inside] + 2 Cytochrome c3+ [outside] + L-Lactate [inside] <=> Pyruvate [inside] + 2 H+ [outside] + 2 Cytochrome c2+ [outside] (rxn13333)
- H2O [inside] + 2 H+ [inside] + Sulfite [inside] + 2 Cytochrome c3+ [outside] <=> Sulfate [inside] + 3 H+ [outside] + 2 Cytochrome c2+ [outside] (rxn13664)
- 4 H+ [inside] + 2 Cytochrome c3+ [inside] + Ubiquinol-8 [inside] <=> 4 H+ [outside] + 2 Cytochrome c2+ [inside] + Ubiquinone-8 [inside] (rxn13689, EC 1.10.2.2)
- 2 Cytochrome c3+ [outside] + Ubiquinol-8 [outside] <=> 2 H+ [inside] + 2 Cytochrome c2+ [outside] + Q [outside] (rxn13820)
- AMP + 2 H+ + 2 Cytochrome c3+ + Selenite <=> 2 Cytochrome c2+ + Adenylylselenate (rxn13994, EC 1.8.99.2)
- H2O + Nitrite + 2 Cytochrome c3+ <=> H+ + 2 Cytochrome c2+ + Nitrate (rxn14173, EC 1.7.99.4)
- 2 Cytochrome c3+ + Methanol <=> Formaldehyde + 2 Cytochrome c2+ (rxn14207, EC 1.1.2.7)
- 2 Cytochrome c3+ + Ribitol <=> 2 Cytochrome c2+ + alpha-D-Ribulose (rxn15275, EC 1.1.2.2)
- H+ + 2 Cytochrome c3+ + H2S <=> S + 2 Cytochrome c2+ (rxn16341, EC 1.8.2.3)
- H2O + 2 Cytochrome c3+ + Arsenite <=> H+ + 2 Cytochrome c2+ + Arsenate (rxn16629, EC 1.20.2.1, 1.20.9.1)
- H2O + 2 Cytochrome c3+ + Lupanine <=> 2 Cytochrome c2+ + 17-Hydroxylupanine (rxn16778, EC 1.17.2.2)
- Cytochrome c3+ + L-Galactono-1,4-lactone <=> L-Ascorbate + 2 H+ + Cytochrome c2+ (rxn31398)
- Cytochrome c3+ + Ubiquinol-6 <=> 2 H+ + Cytochrome c2+ + Q (rxn31429)
- L-Ascorbate + Cytochrome c3+ <=> Cytochrome c2+ + Dehydroascorbate (rxn31523)
- L-Galactono-1,4-lactone + 2 Cytochromes-C-Oxidized <=> L-Ascorbate + 2 H+ + 2 Cytochrome c2+ (rxn32129, EC 1.3.2.3)
- D-Lactate + 2 Cytochromes-C-Oxidized <=> Pyruvate + 2 H+ + 2 Cytochrome c2+ (rxn32368, EC 1.1.2.4)
- H2O + Sulfite + 2 Cytochromes-C-Oxidized <=> Sulfate + 2 H+ + 2 Cytochrome c2+ (rxn33261)
- L-Ascorbate + 2 Cytochromes-C-Oxidized <=> 2 H+ + 2 Cytochrome c2+ + Dehydroascorbate (rxn33348, EC 1.3.2.3)
- Cytochrome c2+ [inside] <=> Cytochrome c2+ [outside] (rxn33525)
- NADPH + H+ + 2 Cytochrome c3+ <=> NADP + 2 Cytochrome c2+ (rxn33885, EC 1.6.2.4)
- 1.5 H+ [outside] + 2 Cytochrome c3+ [outside] + Ubiquinol-8 [outside] <=> 1.5 H+ [inside] + 2 Cytochrome c2+ [outside] + Ubiquinone-8 [outside] (rxn34206)
- H+ + Cytochrome c3+ <=> Cytochrome c2+ (rxn34343)
- 2 H+ [outside] + 2 Cytochrome c3+ [outside] + Ubiquinol-8 [outside] <=> 2 H+ [inside] + 2 Cytochrome c2+ [outside] + Ubiquinone-8 [outside] (rxn35348)
- H2O [inside] + Sulfite [inside] + 2 Cytochrome c3+ [outside] <=> Sulfate [inside] + H+ [inside] + 2 Cytochrome c2+ [outside] (rxn39092, EC 1.8.2.1)
- H2O + 2 Cytochrome c3+ + N2 <=> 2 Cytochrome c2+ + Nitrous oxide (rxn39362)
- Cytochrome c3+ + PVA <=> H+ + Cytochrome c2+ + Oxidized polyvinyl alcohol (rxn39379)
- 2 Cytochrome c3+ + NA 1986 <=> 2 Cytochrome c2+ + 2-Propyn-1-al (rxn39479)
- 2 Cytochrome c3+ + Ethanol <=> Acetaldehyde + 2 Cytochrome c2+ (rxn39492)
- 2 Cytochrome c3+ + 2-Chloroethanol <=> 2 Cytochrome c2+ + 2-Chloroethanal (rxn39494)
- 5 H2O + 8 Cytochrome c3+ + H2S2O3 <=> 2 Sulfate + 3 H+ + 8 Cytochrome c2+ (rxn40040)
- H2O + 2 Cytochrome c3+ + Hydroxylamine <=> 2 H+ + Nitrite + 2 Cytochrome c2+ (rxn40053, EC 1.7.2.6)
- Cytochrome c3+ + Hydroxylamine <=> 2 H+ + Cytochrome c2+ + NO (rxn40054)
- O2 + H+ + Cytochrome c3+ + Hydroxylamine <=> H2O + Nitrite + Cytochrome c2+ (rxn40089, EC 1.7.3.6)
- 2 Cytochrome c3+ + Ubiquinol-6 <=> 2 H+ + 2 Cytochrome c2+ + Q (rxn48569, EC 1.10.2.2)
- H+ + Cytochrome c3+ + OMP Cytochrome C (Red) <=> Cytochrome c2+ + OMP Cytochrome C (Ox) (rxn60858)
Consumed in:
- H2O2 + 2 Cytochrome c2+ <=> 2 H2O + 2 Cytochrome c3+ (rxn00014, EC 1.11.1.5)
- O2 + 4 Cytochrome c2+ <=> 2 H2O + 4 Cytochrome c3+ (rxn00058, EC 1.7.2.1, 1.9.3.1)
- Cytochrome c2+ + Fe+3 <=> H+ + Cytochrome c3+ + Fe+2 (rxn03628, EC 1.9.99.1)
- O2 [inside] + 2 H+ [inside] + 4 Cytochrome c2+ [inside] <=> 2 H2O [inside] + 2 H+ [outside] + 4 Cytochrome c3+ [inside] (rxn09527)
- 0.5 O2 [inside] + 4 H+ [inside] + 2 Cytochrome c2+ [inside] <=> H2O [inside] + 4 H+ [outside] + 2 Cytochrome c3+ [inside] (rxn10043, EC 1.9.3.1)
- 0.5 O2 + 2 Cytochrome c2+ <=> H2O + 2 Cytochrome c3+ (rxn10792)
- O2 [inside] + 1.98 H+ [inside] + 4 Cytochrome c2+ [inside] <=> 1.99 H2O [inside] + 2 H+ [outside] + 4 Cytochrome c3+ [inside] + 0.005 O2- [inside] (rxn10947, EC 1.9.3.1)
- O2 + 2 Formaldehyde + 2 Cytochrome c2+ <=> 2 Formate + 2 H+ + 2 Cytochrome c (rxn12745, EC 1.1.99.8)
- H2O2 [inside] + 2 Cytochrome c2+ [outside] <=> 2 H2O [inside] + 2 Cytochrome c3+ [outside] (rxn13687, EC 1.11.1.5)
- 0.5 O2 [inside] + 2 H+ [inside] + 2 Cytochrome c2+ [inside] <=> H2O [inside] + 2 H+ [outside] + 2 Cytochrome c3+ [inside] (rxn13688, EC 1.9.3.1)
- H2O2 + H+ + Cytochrome c2+ <=> 2 H2O + Cytochrome c3+ (rxn31382)
- 3 O2 + 8 H+ + 4 Cytochrome c2+ <=> 6 H2O + 4 Cytochrome c3+ (rxn31385)
- NH3 + Glyoxalate + H+ + Cytochrome c2+ <=> H2O + Glycine + Cytochrome c3+ (rxn31395)
- O2 + 4 H+ + 4 Cytochrome c2+ <=> 2 H2O + 4 Cytochromes-C-Oxidized (rxn32937, EC 1.9.3.1)
- O2 [inside] + 4 H+ [inside] + 4 Cytochrome c2+ [inside] <=> 2 H2O [inside] + 4 H+ [outside] + 4 Cytochrome c3+ [inside] (rxn35347)
- O2 [inside] + 6 H+ [inside] + 4 Cytochrome c2+ [inside] <=> 2 H2O [inside] + 6 H+ [outside] + 4 Cytochrome c3+ [inside] (rxn39073)
- 2 Cytochrome c2+ + 2 NO <=> H2O + 2 Cytochrome c3+ + Nitrous oxide (rxn39261)
- 2 Cytochrome c2+ + Cytochrome-cbb-ox <=> 2 H+ + 2 Cytochrome c3+ + Cytochrome-cbb-red (rxn60859)